Target: SMARCC1
Organism: Homo sapiens
Identifier: Q92922
Protein name: SWI/SNF complex subunit SMARCC1

Regulation collected from pathway and interaction resources:
SMARCA4 (SWI/SNF-related matrix-associated actin-dependent regulator of chromatin subfamily A member 4) activates SMARCC1 [HINT, HPRD, IntAct, SIGNOR, SPIKE, Wang; PMID 10078207, 12368262, 12917342, 15985610, 18303029, 23540691, 24434208, 31759698, 35271311, 9891079, 28420882, 17145710]
AKT1 (RAC-alpha serine/threonine-protein kinase) activates SMARCC1 [HINT, InnateDB, NetworKIN, SPIKE; PMID 16568092, 34941261, 17570479]
IKBKB (Inhibitor of nuclear factor kappa-B kinase subunit beta) acts on SMARCC1 [PhosphoPoint, SPIKE; PMID 14743216, 17145710]
AR (Androgen receptor) activates SMARCC1 [NetPath, Wang; PMID 15923603]
CARM1 (Histone-arginine methyltransferase CARM1) activates SMARCC1 [IntAct, SIGNOR; PMID 24434208]
NCOA1 (Nuclear receptor coactivator 1) activates SMARCC1 [Lit-BM-17, NetPath, Wang; PMID 15923603]
SMARCA2 (SWI/SNF-related matrix-associated actin-dependent regulator of chromatin subfamily A member 2) activates SMARCC1 [SIGNOR; PMID 10078207]
Signalling regulators without a cited paper, each acts on SMARCC1: ATM [SPIKE]
AR (Androgen receptor) induces transcription of SMARCC1 [ExTRI, HTRIdb; PMID 15923603, 20610535]
FOXP3 (Forkhead box protein P3) regulates transcription of SMARCC1 [HTRIdb; PMID 20554955]
NANOG (Homeobox protein NANOG) induces transcription of SMARCC1 [NTNU.Curated; PMID 22378194]
Methylation at Arg1064 by CARM1 [SIGNOR; PMID 24434208]
Binding partners, no direction known: ACTL6A [HINT, SPIKE; PMID 24421395, 35271311, 17145710]; ADAMTSL4 [HuRI, IntAct; PMID 25416956, 32296183]; ARID2 [HINT, SPIKE; PMID 15985610, 24421395, 17145710]; RELB [CancerCellMap, HINT, HPRD, NetPath, SPIKE, Wang; PMID 14743216, 33961781, 17145710]; SMARCB1 [HINT, InnateDB; PMID 10078207, 16568092, 24421395, 24434208, 28438634, 30108113, 31759698, 32244797, 33961781, 34591612, 35271311]; SMARCC1 [HINT, NetPath; PMID 32244797, 33953332, 15923603]; SMARCC2 [HINT, Wang; PMID 24421395, 33961781]; SMARCD1 [HINT, IntAct, SPIKE, Wang; PMID 12917342, 18303029, 24421395, 24434208, 33961781, 34591612, 35271311]; SMARCE1 [BioGRID, HINT; PMID 20829358, 16199878, 24421395, 33961781, 35271311]

Intercellular roles and location: intracellular
NetPath pathways: Androgen receptor (AR); Tumor necrosis factor (TNF) alpha